One subsystem of Curated model of A. baumannii ATCC 19606 (BioModels MODEL2406250008), a genome-scale metabolic model of Acinetobacter baumannii ATCC 19606 = CIP 70.34 = JCM 6841: 1 reaction and 2 genes.

- External L-Phenylalanine [extracellular] + ATP [cytoplasm] -> L-Phenylalanine [cytoplasm] + ADP [cytoplasm] + Orthophosphate [cytoplasm]. L-Phenylalanine ABC transporter, encoded by PROKKA_03277 and PROKKA_03274.

Genes: PROKKA_03277, PROKKA_03274

Subsystem: PHE transport